Cholinephosphotransferase 1 (CHPT1, UniProt Q8WUD6)

Organism: Homo sapiens
Cofactors: Magnesium
EC: 2.7.8.2

Function
Catalyzes phosphatidylcholine biosynthesis from CDP-choline. It thereby plays a central role in the formation and maintenance of vesicular membranes.

Reactions catalysed
CDP-Choline => PC(16:0/16:0) + DG(16:0/16:0/0:0)
Lamivudine-diphosphate-choline + 1,2-diacylglycerol => Lamivudine-monophosphate + Phosphatidylcholine